Quinoxalines
Cavia porcellus, Comparative Toxicogenomics Database, MeSH D011810

Interactions in context:
- XDH protein results in increased oxidation of Quinoxalines (PMID 21939274)
